Glycolysis in Hydrogenobaculum sp. (strain Y04AAS1)

Class: Carbohydrate degradation

Sub-pathway: pyruvate from D-glyceraldehyde 3-phosphate
Step 2 of 5: Phosphoglycerate kinase, gene pgk (HY04AAS1_0739), UniProt B4U8G5, EC 2.7.2.3
  (2R)-3-phosphoglycerate + ATP = (2R)-3-phospho-glyceroyl phosphate + ADP [RHEA:14801]
  Location: Cytoplasm
  Evidence for the pathway: by sequence model
Step 3 of 5: 2,3-bisphosphoglycerate-dependent phosphoglycerate mutase, gene gpmA (HY04AAS1_1523), UniProt B4U616, EC 5.4.2.11
  (2R)-2-phosphoglycerate = (2R)-3-phosphoglycerate [RHEA:15901]
  Evidence for the pathway: by sequence model
Step 4 of 5: Enolase, gene eno (HY04AAS1_1253), UniProt B4U9X7, EC 4.2.1.11
  (2R)-2-phosphoglycerate = phosphoenolpyruvate + H2O [RHEA:10164]
  Cofactors: Mg(2+)
  Location: Cytoplasm. Secreted. Cell surface
  Evidence for the pathway: by sequence model
